Reaction: UDP (MNXM1102128) + a 3-O-[beta-D-GlcA-(1->3)-alpha-D-GlcNAc-(1->4)-beta-D-GlcA-(1->3)-beta-D-Gal-(1->3)-beta-D-Gal-(1->4)-beta-D-Xyl]-[core protein] (MNXM148103) + H(+) (MNXM1) = UDP-alpha-D-glucuronate (MNXM1104890) + 3-O-(N-acetyl-alpha-D-glucosaminyl-(1->4)-beta-D-glucuronosyl-(1->3)-beta-D-galactosyl-(1->3)-beta-D-galactosyl-(1->4)-beta-D-xylosyl)-L-serine residue (MNXM730637)
Mass and charge balanced.
Compounds:
- UDP (MNXM1102128; chebi:58223), C9H11N2O12P2, charge -3, SMILES O=C1C=CN([C@@H]2O[C@H](COP(=O)([O-])OP(=O)([O-])[O-])[C@@H](O)[C@H]2O)C(=O)N1
- a 3-O-[beta-D-GlcA-(1->3)-alpha-D-GlcNAc-(1->4)-beta-D-GlcA-(1->3)-beta-D-Gal-(1->3)-beta-D-Gal-(1->4)-beta-D-Xyl]-[core protein] (MNXM148103; metacycM:GlcA-GlcNAc-GlcA-Gal-Gal-Xyl-Protein), C40H60N2O33*2, charge -2, SMILES [*]N[C@@H](CO[C@@H]1OC[C@@H](O[C@@H]2O[C@H](CO)[C@H](O)[C@H](O[C@@H]3O[C@H](CO)[C@H](O)[C@H](O[C@@H]4O[C@H](C(=O)[O-])[C@@H](O[C@H]5O[C@H](CO)[C@@H](O[C@H]6O[C@H](C(=O)[O-])[C@@H](O)[C@H](O)[C@H]6O)[C@H](O)[C@H]5NC(C)=O)[C@H](O)[C@H]4O)[C@H]3O)[C@H]2O)[C@H](O)[C@H]1O)C([*])=O
- H(+) (MNXM1; mnx:PROTON), H, charge 1, SMILES [H+]
- UDP-alpha-D-glucuronate (MNXM1104890; chebi:58052), C15H19N2O18P2, charge -3, SMILES O=C1C=CN([C@@H]2O[C@H](COP(=O)([O-])OP(=O)([O-])O[C@H]3O[C@H](C(=O)[O-])[C@@H](O)[C@H](O)[C@H]3O)[C@@H](O)[C@H]2O)C(=O)N1
- 3-O-(N-acetyl-alpha-D-glucosaminyl-(1->4)-beta-D-glucuronosyl-(1->3)-beta-D-galactosyl-(1->3)-beta-D-galactosyl-(1->4)-beta-D-xylosyl)-L-serine residue (MNXM730637; chebi:132104), C34H53N2O27*2, charge -1, SMILES [*]N[C@@H](CO[C@@H]1OC[C@@H](O[C@@H]2O[C@H](CO)[C@H](O)[C@H](O[C@@H]3O[C@H](CO)[C@H](O)[C@H](O[C@@H]4O[C@H](C(=O)[O-])[C@@H](O[C@H]5O[C@H](CO)[C@@H](O)[C@H](O)[C@H]5NC(C)=O)[C@H](O)[C@H]4O)[C@H]3O)[C@H]2O)[C@H](O)[C@H]1O)C([*])=O

The same reaction in each source database:
- MetaCyc: UDP-alpha-D-glucuronate + a 3-O-[alpha-D-GlcNAc-(1->4)-beta-D-GlcA-(1->3)-beta-D-Gal-(1->3)-beta-D-Gal-(1->4)-beta-D-Xyl]-[core protein] => a 3-O-[beta-D-GlcA-(1->3)-alpha-D-GlcNAc-(1->4)-beta-D-GlcA-(1->3)-beta-D-Gal-(1->3)-beta-D-Gal-(1->4)-beta-D-Xyl]-[core protein] + UDP + H+

Names: N-acetylglucosaminyl-proteoglycan 4-beta-glucuronosyltransferase
EC numbers: 2.4.1.225 (N-acetylglucosaminyl-proteoglycan 4-beta-glucuronosyltransferase)
Source identifiers: MetaCyc 2.4.1.225-RXN
MetaNetX MNXR115130
